L10_leader regulon
Staphylococcus capitis SK14, RegPrecise 3

Biological process: Ribosome biogenesis
Regulator family: RF00557
Regulog: L10_leader - Staphylococcaceae
Regulator type: RNA regulatory element
Size: 2 genes in 1 operons
Method: comparative genomics reconstruction; positions are relative to the first gene's start codon

Regulated operons:
- rplJ-rplL. Element: ATTAATTGTGATTAT... at -187 (score 79.7). Genes: rplJ (STACA0001_0494): LSU ribosomal protein L10p (P0); rplL (STACA0001_0493): LSU ribosomal protein L7/L12 (P1/P2).
